# Prednisolone sodium metazoate (USAN)
KEGG drug D08413
Also called: Prednisolone metasulfobenzoate sodium; Prednisolone 21-(sodium 3-sulfobenzoate); Predenema (TN)

Properties
Formula: C28H31O9S. Na
Exact mass: 566.1586
Mol weight: 566.60

Efficacy
Anti-inflammatory, Glucocorticoid receptor agonist

Targets
NR3C1 (GR)

Pathways of the targets
Neuroactive ligand-receptor interaction (hsa04080)

Class
Anti-inflammatory
DG01955  Corticosteroid
DG02068  Glucocorticoid

Classification
Anatomical Therapeutic Chemical (ATC) classification > A ALIMENTARY TRACT AND METABOLISM > A01 STOMATOLOGICAL PREPARATIONS > A01A STOMATOLOGICAL PREPARATIONS > A01AC Corticosteroids for local oral treatment > A01AC04 Prednisolone
Anatomical Therapeutic Chemical (ATC) classification > A ALIMENTARY TRACT AND METABOLISM > A07 ANTIDIARRHEALS, INTESTINAL ANTIINFLAMMATORY/ANTIINFECTIVE AGENTS > A07E INTESTINAL ANTIINFLAMMATORY AGENTS > A07EA Corticosteroids acting locally > A07EA01 Prednisolone
Anatomical Therapeutic Chemical (ATC) classification > C CARDIOVASCULAR SYSTEM > C05 VASOPROTECTIVES > C05A AGENTS FOR TREATMENT OF HEMORRHOIDS AND ANAL FISSURES FOR TOPICAL USE > C05AA Corticosteroids > C05AA04 Prednisolone
Anatomical Therapeutic Chemical (ATC) classification > D DERMATOLOGICALS > D07 CORTICOSTEROIDS, DERMATOLOGICAL PREPARATIONS > D07A CORTICOSTEROIDS, PLAIN > D07AA Corticosteroids, weak (group I) > D07AA03 Prednisolone
Anatomical Therapeutic Chemical (ATC) classification > D DERMATOLOGICALS > D07 CORTICOSTEROIDS, DERMATOLOGICAL PREPARATIONS > D07X CORTICOSTEROIDS, OTHER COMBINATIONS > D07XA Corticosteroids, weak, other combinations > D07XA02 Prednisolone
Anatomical Therapeutic Chemical (ATC) classification > H SYSTEMIC HORMONAL PREPARATIONS, EXCL. SEX HORMONES AND INSULINS > H02 CORTICOSTEROIDS FOR SYSTEMIC USE > H02A CORTICOSTEROIDS FOR SYSTEMIC USE, PLAIN > H02AB Glucocorticoids > H02AB06 Prednisolone
Anatomical Therapeutic Chemical (ATC) classification > R RESPIRATORY SYSTEM > R01 NASAL PREPARATIONS > R01A DECONGESTANTS AND OTHER NASAL PREPARATIONS FOR TOPICAL USE > R01AD Corticosteroids > R01AD02 Prednisolone
Anatomical Therapeutic Chemical (ATC) classification > S SENSORY ORGANS > S01 OPHTHALMOLOGICALS > S01B ANTIINFLAMMATORY AGENTS > S01BA Corticosteroids, plain > S01BA04 Prednisolone
Anatomical Therapeutic Chemical (ATC) classification > S SENSORY ORGANS > S01 OPHTHALMOLOGICALS > S01C ANTIINFLAMMATORY AGENTS AND ANTIINFECTIVES IN COMBINATION > S01CB Corticosteroids/antiinfectives/mydriatics in combination > S01CB02 Prednisolone
Anatomical Therapeutic Chemical (ATC) classification > S SENSORY ORGANS > S02 OTOLOGICALS > S02B CORTICOSTEROIDS > S02BA Corticosteroids > S02BA03 Prednisolone
Anatomical Therapeutic Chemical (ATC) classification > S SENSORY ORGANS > S03 OPHTHALMOLOGICAL AND OTOLOGICAL PREPARATIONS > S03B CORTICOSTEROIDS > S03BA Corticosteroids > S03BA02 Prednisolone
Drug groups > Anti-inflammatory > DG01955  Corticosteroid > DG02068  Glucocorticoid > DG00093  Prednisolone
Target-based classification of drugs > Nuclear receptors > Estrogen like receptors > 3-Ketosteroid receptor > NR3C1 (GR)

Comment
ATC code: A01AC04 A07EA01 C05AA04 D07AA03 D07XA02 H02AB06 R01AD02 S01BA04 S01CB02 S02BA03 S03BA02
Chemical structure group: DG00093
Product (DG00093): D00472<JP/US> D00980<JP/US> D00981<US> D01239<JP> D03301<JP>

Cross-references
CAS: 630-67-1
PubChem: 96025099
LigandBox: D08413
J-GLOBAL: J205.901K
